butyl phosphorotrithioate
organism not stated, Comparative Toxicogenomics Database, MeSH C006863

Butyl phosphorotrithioate results in decreased activity of protein:
- ACHE (PMID 21251949)
